Possible Homo sapiens genes, matched automatically to the figure's text: SIRT2, PTEN, HDAC3, PDHA1, FOXO1, SIRT1, UCP2

Caption: Crucial signaling pathways in CCA metabolism. The PI3K/AKT/mTOR pathway is an essential modulator of cell metabolism, growth and survival in CCA. Activating mutations of gene coding for the p110a and p85a subunits of PI3K and loss of the phosphatase and tensin homolog (PTEN) have been reported in CCA. Moreover, it has been shown the overexpression of downstream mTOR effectors, such as p70S6K and p-4E-BP1. SIRT2/cMYC pathway is overexpressed in CCA cell lines and mediates the activation of the PDHA1 by inhibition the OXPHOS as well as the activation of SSP that acts against ROS production. During CCA progression increase lactate levels while pyruvate levels decrease. Moreover, cMyc induces an increase of LDH and PKM2 expression, which afterwards reduces pyruvate levels. Being the pyruvate an HDAC3 inhibitor, a reduction of its levels removes HDAC3 inhibition and promotes cMyc overexpression. Sirt1/FOXO1 pathway is involved in autophagy and mitochondrial functions. UCP2 promotes CCA development through AMPK pathway. FXR expression is downregulated in human tissues and CCA cell lines inducing tumor progression by modulating cellular metabolism. PPAR-α is overexpressed in CCA patients and modulates several genes involved in glucose and lipid metabolism as well as immune responses. All these alterations induce the activation of pathways that promote CCA progression through a reprogramming of cellular metabolism.
Paper: Multifaceted Aspects of Metabolic Plasticity in Human Cholangiocarcinoma: An Overview of Current Perspectives. Mirella Pastore, et al. Cells. 2020 Mar;9(3):596. PMC7140515, F1
Pathway figure: Crucial signaling pathways in CCA metabolism
